mannan-binding lectin serine protease 2
KEGG ortholog K03993
Symbol: MASP2
EC: 3.4.21.104

Pathways
* Complement and coagulation cascades (map04610)
* Staphylococcus aureus infection (map05150)
* Coronavirus disease - COVID-19 (map05171)

Diseases
* Mannose-binding lectin pathway component defects (H00105)

Functional classification
* KEGG Orthology (KO) > Brite Hierarchies > Protein families: metabolism > Peptidases and inhibitors
* Enzymes > 3. Hydrolases > 3.4  Acting on peptide bonds (peptidases) > 3.4.21  Serine endopeptidases > 3.4.21.104  mannan-binding lectin-associated serine protease-2
* Peptidases and inhibitors > Serine peptidases > Family S1: chymotrypsin family

Genes in model organisms
* Homo sapiens (human): MASP2
* Mus musculus (house mouse): Masp2
* Rattus norvegicus (rat): Masp2
* Danio rerio (zebrafish): masp2

References
* Matsushita M et al. Proteolytic activities of two types of mannose-binding lectin-associated serine protease. J Immunol 165:2637-42 (2000) PMID:10946292
* Thiel S et al. A second serine protease associated with mannan-binding lectin that activates complement. Nature 386:506-10 (1997) PMID:9087411
